MNXR204145: reaction in the MetaNetX namespace

Reaction: beta-D-fructose 1,6-bisphosphate + H(+) + AMP = ADP + keto-D-fructose 6-phosphate
Mass and charge balanced.

The same reaction in each source database:
- VMH ADP1P: ADP + D-Fructose 6-phosphate => h + AMP + D-Fructose 1,6-bisphosphate
